# TGS1 (trimethylguanosine synthase 1)

Organism: Homo sapiens
Source: CollecTRI2
Regulator class: candidate transcription cofactor
Content: signed links from curated resources and from text mining of abstracts (ExTRI2); counts in brackets are statements of an increase or a decrease

Activated targets (13):
- RAB3A (RAB3A, member RAS oncogene family): ExTRI2; PMID 37175791
- INS (insulin): ExTRI2 (2 up, 0 down); PMID 37175791
- KCNN1 (potassium calcium-activated channel subfamily N member 1): ExTRI2; PMID 37175791
- PCK1 (phosphoenolpyruvate carboxykinase 1): ExTRI2 (4 up, 0 down); PMID 24358311
- NR4A1 (nuclear receptor subfamily 4 group A member 1): ExTRI2; PMID 37175791
- RXRA (retinoid X receptor alpha): ExTRI2; PMID 11517327
- PPARG (peroxisome proliferator activated receptor gamma): ExTRI2 (3 up, 1 down); PMID 11912212, 37751782, 11517327
- POU5F1 (POU class 5 homeobox 1): ExTRI2; PMID 22982455
- MAFA (MAF bZIP transcription factor A): ExTRI2; PMID 37175791
- GPX1 (glutathione peroxidase 1): ExTRI2; PMID 25013170
- GNAS (GNAS complex locus): ExTRI2; PMID 37175791
- NANOG (Nanog homeobox): ExTRI2; PMID 22982455
- PDX1 (pancreatic and duodenal homeobox 1): ExTRI2; PMID 37175791

Repressed targets (10):
- SNAP25 (synaptosome associated protein 25): ExTRI2; PMID 37175791
- NCOA6 (nuclear receptor coactivator 6): ExTRI2; PMID 37175791, 11517327
- STXBP1 (syntaxin binding protein 1): ExTRI2; PMID 37175791
- SYT13 (synaptotagmin 13): ExTRI2 (1 up, 1 down); PMID 37175791
- KCNJ11 (potassium inwardly rectifying channel subfamily J member 11): ExTRI2 (1 up, 1 down); PMID 37175791
- XBP1 (X-box binding protein 1): ExTRI2; PMID 35041827
- TERC (telomerase RNA component): ExTRI2 (0 up, 3 down); PMID 32023455, 34817067
- CCND2 (cyclin D2): ExTRI2; PMID 35041827
- CDKN1B (cyclin dependent kinase inhibitor 1B): ExTRI2; PMID 35041827
- PAX6 (paired box 6): ExTRI2; PMID 37175791

Targets with no sign in the literature, given a positive sign by the database's default rules (1):
- TFAP2A (transcription factor AP-2 alpha): ExTRI2; PMID 12754253
